Curated chemical-gene interactions, Comparative Toxicogenomics Database (part 8 of 8)
Organism: Homo sapiens

- [1,3-cyclohexanedione analog results in increased negative regulation of monooxygenase activity] which results in decreased oxidation of the compound, in Microsomes, Liver (PMID 28726718)
- [[1,3-cyclohexanedione analog results in increased negative regulation of monooxygenase activity] which results in decreased oxidation of the compound] which results in decreased chemical synthesis of 6 beta-hydroxytestosterone, in Microsomes, Liver (PMID 28726718)
- [[Acetylcysteine co-treated with N(alpha)-acetyllysine] results in increased negative regulation of monooxygenase activity] which results in decreased oxidation of the compound, in Microsomes, Liver (PMID 28726718)
- [[[Acetylcysteine co-treated with N(alpha)-acetyllysine] results in increased negative regulation of monooxygenase activity] which results in decreased oxidation of the compound] which results in decreased chemical synthesis of 6 beta-hydroxytestosterone, in Microsomes, Liver (PMID 28726718)
- [Acetylcysteine results in increased negative regulation of monooxygenase activity] which results in decreased oxidation of the compound, in Microsomes, Liver (PMID 28726718)
- [[Acetylcysteine results in increased negative regulation of monooxygenase activity] which results in decreased oxidation of the compound] which results in decreased chemical synthesis of 6 beta-hydroxytestosterone, in Microsomes, Liver (PMID 28726718)
- [Ascorbic Acid results in increased negative regulation of monooxygenase activity] which results in decreased oxidation of the compound, in Microsomes, Liver (PMID 28726718)
- [[Ascorbic Acid results in increased negative regulation of monooxygenase activity] which results in decreased oxidation of the compound] which results in decreased chemical synthesis of 6 beta-hydroxytestosterone, in Microsomes, Liver (PMID 28726718)
- [Dithiothreitol results in increased negative regulation of monooxygenase activity] which results in decreased oxidation of the compound, in Microsomes, Liver (PMID 28726718)
- [[Dithiothreitol results in increased negative regulation of monooxygenase activity] which results in decreased oxidation of the compound] which results in decreased chemical synthesis of 6 beta-hydroxytestosterone, in Microsomes, Liver (PMID 28726718)
- [Ethylmaleimide results in increased negative regulation of monooxygenase activity] which results in decreased oxidation of the compound, in Microsomes, Liver (PMID 28726718)
- [[Ethylmaleimide results in increased negative regulation of monooxygenase activity] which results in decreased oxidation of the compound] which results in decreased chemical synthesis of 6 beta-hydroxytestosterone, in Microsomes, Liver (PMID 28726718)
- [Mercaptoethanol results in increased negative regulation of monooxygenase activity] which results in decreased oxidation of the compound, in Microsomes, Liver (PMID 28726718)
- [[Mercaptoethanol results in increased negative regulation of monooxygenase activity] which results in decreased oxidation of the compound] which results in decreased chemical synthesis of 6 beta-hydroxytestosterone, in Microsomes, Liver (PMID 28726718)
- [morpholine results in increased negative regulation of monooxygenase activity] which results in decreased oxidation of the compound, in Microsomes, Liver (PMID 28726718)
- [[morpholine results in increased negative regulation of monooxygenase activity] which results in decreased oxidation of the compound] which results in decreased chemical synthesis of 6 beta-hydroxytestosterone, in Microsomes, Liver (PMID 28726718)
- [N-methylmaleimide results in increased negative regulation of monooxygenase activity] which results in decreased oxidation of the compound, in Microsomes, Liver (PMID 28726718)
- [[N-methylmaleimide results in increased negative regulation of monooxygenase activity] which results in decreased oxidation of the compound] which results in decreased chemical synthesis of 6 beta-hydroxytestosterone, in Microsomes, Liver (PMID 28726718)
- [N-methylpiperidine results in increased negative regulation of monooxygenase activity] which results in decreased oxidation of the compound, in Microsomes, Liver (PMID 28726718)
- [[N-methylpiperidine results in increased negative regulation of monooxygenase activity] which results in decreased oxidation of the compound] which results in decreased chemical synthesis of 6 beta-hydroxytestosterone, in Microsomes, Liver (PMID 28726718)
- [thiocyanate results in increased negative regulation of monooxygenase activity] which results in decreased oxidation of the compound, in Microsomes, Liver (PMID 28726718)
- [[thiocyanate results in increased negative regulation of monooxygenase activity] which results in decreased oxidation of the compound] which results in decreased chemical synthesis of 6 beta-hydroxytestosterone, in Microsomes, Liver (PMID 28726718)
- [tris(2-carboxyethyl)phosphine results in increased negative regulation of monooxygenase activity] which results in decreased oxidation of the compound, in Microsomes, Liver (PMID 28726718)
- [[tris(2-carboxyethyl)phosphine results in increased negative regulation of monooxygenase activity] which results in decreased oxidation of the compound] which results in decreased chemical synthesis of 6 beta-hydroxytestosterone, in Microsomes, Liver (PMID 28726718)
- [Clotrimazole results in increased negative regulation of steroid hormone biosynthetic process] which results in decreased abundance of the compound, in Adrenal Cortex, Cell Line, Tumor (PMID 31330226)
- [Duloxetine Hydrochloride results in increased negative regulation of steroid hormone biosynthetic process] which results in decreased abundance of the compound, in Adrenal Cortex, Cell Line, Tumor (PMID 29100959)
- [Tramadol results in increased negative regulation of steroid hormone biosynthetic process] which results in decreased abundance of the compound, in Adrenal Cortex, Cell Line, Tumor (PMID 29100959)
- [Venlafaxine Hydrochloride results in increased negative regulation of steroid hormone biosynthetic process] which results in decreased abundance of the compound, in Adrenal Cortex, Cell Line, Tumor (PMID 29100959)
- [prochloraz results in increased negative regulation of testosterone biosynthetic process] which results in decreased secretion of the compound, in Adrenal Cortex, Cell Line, Tumor (PMID 29501854)
- the compound results in decreased neuron projection extension, in Neural Stem Cells, Cell Line (PMID 27903287)
- Flutamide inhibits the reaction [the compound results in increased positive regulation of androgen receptor activity], in Breast, Cell Line (PMID 31393563)
- lavender oil inhibits the reaction [the compound results in increased positive regulation of androgen receptor activity], in Breast, Cell Line (PMID 31393563)
- Tea Tree Oil inhibits the reaction [the compound results in increased positive regulation of androgen receptor activity], in Breast, Cell Line (PMID 31393563)
- the compound results in increased positive regulation of androgen receptor activity, in Prostate, Cell Line, Tumor (PMID 27684650)
- the compound results in increased positive regulation of androgen receptor activity, in Breast, Cell Line (PMID 31393563)
- 17-(5'-isoxazolyl)androsta-4,16-dien-3-one inhibits the reaction [the compound results in increased positive regulation of cell population proliferation], in Prostate, Cell Line, Tumor (PMID 11118046)
- 4,16-androstadien-3-one analog inhibits the reaction [the compound results in increased positive regulation of cell population proliferation], in Prostate, Cell Line, Tumor (PMID 11118046)
- androsta-5,16-dien-3 beta-ol analog inhibits the reaction [the compound results in increased positive regulation of cell population proliferation], in Prostate, Cell Line, Tumor (PMID 11118046)
- Finasteride inhibits the reaction [the compound results in increased positive regulation of cell population proliferation], in Prostate, Cell Line, Tumor (PMID 11118046)
- Flutamide inhibits the reaction [the compound results in increased positive regulation of cell population proliferation], in Prostate, Cell Line, Tumor (PMID 11118046)
- Pregnadienes analog inhibits the reaction [the compound results in increased positive regulation of cell population proliferation], in Prostate, Cell Line, Tumor (PMID 11118046)
- the compound results in decreased positive regulation of cell population proliferation, in Neural Stem Cells, Cell Line (PMID 27903287)
- the compound results in increased positive regulation of cell population proliferation, in Prostate, Cell Line, Tumor (PMID 11118046)
- GW 4869 inhibits the reaction [[the compound results in increased stromal-epithelial cell signaling involved in prostate gland development] which results in increased positive regulation of collagen fibril organization], in Prostate, Epithelial Cells, Cell Line, Transformed (PMID 33359661)
- GW 4869 inhibits the reaction [[[the compound results in increased stromal-epithelial cell signaling involved in prostate gland development] which results in increased positive regulation of collagen fibril organization] which results in increased expression of COL1A1 mRNA], in Prostate, Epithelial Cells, Cell Line, Transformed (PMID 33359661)
- GW 4869 inhibits the reaction [[[the compound results in increased stromal-epithelial cell signaling involved in prostate gland development] which results in increased positive regulation of collagen fibril organization] which results in increased expression of COL1A1 protein], in Prostate, Epithelial Cells, Cell Line, Transformed (PMID 33359661)
- GW 4869 inhibits the reaction [[[the compound results in increased stromal-epithelial cell signaling involved in prostate gland development] which results in increased positive regulation of collagen fibril organization] which results in increased expression of COL3A1 mRNA], in Prostate, Epithelial Cells, Cell Line, Transformed (PMID 33359661)
- GW 4869 inhibits the reaction [[[the compound results in increased stromal-epithelial cell signaling involved in prostate gland development] which results in increased positive regulation of collagen fibril organization] which results in increased expression of COL3A1 protein], in Prostate, Epithelial Cells, Cell Line, Transformed (PMID 33359661)
- [the compound results in increased stromal-epithelial cell signaling involved in prostate gland development] which results in increased positive regulation of collagen fibril organization, in Prostate, Epithelial Cells, Cell Line, Transformed (PMID 33359661)
- [[the compound results in increased stromal-epithelial cell signaling involved in prostate gland development] which results in increased positive regulation of collagen fibril organization] which results in increased expression of COL1A1 mRNA, in Prostate, Epithelial Cells, Cell Line, Transformed (PMID 33359661)
- [[the compound results in increased stromal-epithelial cell signaling involved in prostate gland development] which results in increased positive regulation of collagen fibril organization] which results in increased expression of COL1A1 protein, in Prostate, Epithelial Cells, Cell Line, Transformed (PMID 33359661)
- [[the compound results in increased stromal-epithelial cell signaling involved in prostate gland development] which results in increased positive regulation of collagen fibril organization] which results in increased expression of COL3A1 mRNA, in Prostate, Epithelial Cells, Cell Line, Transformed (PMID 33359661)
- [[the compound results in increased stromal-epithelial cell signaling involved in prostate gland development] which results in increased positive regulation of collagen fibril organization] which results in increased expression of COL3A1 protein, in Prostate, Epithelial Cells, Cell Line, Transformed (PMID 33359661)
- [the compound results in increased stromal-epithelial cell signaling involved in prostate gland development] which results in increased positive regulation of epithelial cell proliferation, in Prostate, Epithelial Cells, Cell Line, Transformed (PMID 33359661)
- GW 4869 inhibits the reaction [[the compound results in increased stromal-epithelial cell signaling involved in prostate gland development] which results in increased positive regulation of epithelial to mesenchymal transition], in Prostate, Epithelial Cells, Cell Line, Transformed (PMID 33359661)
- GW 4869 inhibits the reaction [[[the compound results in increased stromal-epithelial cell signaling involved in prostate gland development] which results in increased positive regulation of epithelial to mesenchymal transition] which results in decreased expression of CDH1 mRNA], in Prostate, Epithelial Cells, Cell Line, Transformed (PMID 33359661)
- GW 4869 inhibits the reaction [[[the compound results in increased stromal-epithelial cell signaling involved in prostate gland development] which results in increased positive regulation of epithelial to mesenchymal transition] which results in decreased expression of CDH1 protein], in Prostate, Epithelial Cells, Cell Line, Transformed (PMID 33359661)
- GW 4869 inhibits the reaction [[[the compound results in increased stromal-epithelial cell signaling involved in prostate gland development] which results in increased positive regulation of epithelial to mesenchymal transition] which results in decreased expression of KRT18 mRNA], in Prostate, Epithelial Cells, Cell Line, Transformed (PMID 33359661)
- GW 4869 inhibits the reaction [[[the compound results in increased stromal-epithelial cell signaling involved in prostate gland development] which results in increased positive regulation of epithelial to mesenchymal transition] which results in decreased expression of KRT18 protein], in Prostate, Epithelial Cells, Cell Line, Transformed (PMID 33359661)
- GW 4869 inhibits the reaction [[[the compound results in increased stromal-epithelial cell signaling involved in prostate gland development] which results in increased positive regulation of epithelial to mesenchymal transition] which results in increased expression of ACTA2 mRNA], in Prostate, Epithelial Cells, Cell Line, Transformed (PMID 33359661)
- GW 4869 inhibits the reaction [[[the compound results in increased stromal-epithelial cell signaling involved in prostate gland development] which results in increased positive regulation of epithelial to mesenchymal transition] which results in increased expression of ACTA2 protein], in Prostate, Epithelial Cells, Cell Line, Transformed (PMID 33359661)
- [the compound results in increased stromal-epithelial cell signaling involved in prostate gland development] which results in increased positive regulation of epithelial to mesenchymal transition, in Prostate, Epithelial Cells, Cell Line, Transformed (PMID 33359661)
- [[the compound results in increased stromal-epithelial cell signaling involved in prostate gland development] which results in increased positive regulation of epithelial to mesenchymal transition] which results in decreased expression of CDH1 mRNA, in Prostate, Epithelial Cells, Cell Line, Transformed (PMID 33359661)
- [[the compound results in increased stromal-epithelial cell signaling involved in prostate gland development] which results in increased positive regulation of epithelial to mesenchymal transition] which results in decreased expression of CDH1 protein, in Prostate, Epithelial Cells, Cell Line, Transformed (PMID 33359661)
- [[the compound results in increased stromal-epithelial cell signaling involved in prostate gland development] which results in increased positive regulation of epithelial to mesenchymal transition] which results in decreased expression of KRT18 mRNA, in Prostate, Epithelial Cells, Cell Line, Transformed (PMID 33359661)
- [[the compound results in increased stromal-epithelial cell signaling involved in prostate gland development] which results in increased positive regulation of epithelial to mesenchymal transition] which results in decreased expression of KRT18 protein, in Prostate, Epithelial Cells, Cell Line, Transformed (PMID 33359661)
- [[the compound results in increased stromal-epithelial cell signaling involved in prostate gland development] which results in increased positive regulation of epithelial to mesenchymal transition] which results in increased expression of ACTA2 mRNA, in Prostate, Epithelial Cells, Cell Line, Transformed (PMID 33359661)
- [[the compound results in increased stromal-epithelial cell signaling involved in prostate gland development] which results in increased positive regulation of epithelial to mesenchymal transition] which results in increased expression of ACTA2 protein, in Prostate, Epithelial Cells, Cell Line, Transformed (PMID 33359661)
- the compound results in increased positive regulation of neuron death, in Neural Stem Cells, Cell Line (PMID 27903287)
- the compound results in decreased positive regulation of neuron maturation, in Neural Stem Cells, Cell Line (PMID 27903287)
- the compound results in increased positive regulation of protein import into nucleus, in Prostate, Cell Line, Tumor (PMID 27684650)
- [the compound results in increased positive regulation of protein import into nucleus] which affects the localization of AR protein, in Prostate, Cell Line, Tumor (PMID 27684650)
- [Colforsin results in increased positive regulation of steroid biosynthetic process] which results in increased chemical synthesis of the compound, in Adrenal Glands, Cell Line, Tumor (PMID 30017865)
- [[Diethylhexyl Phthalate affects regulation of testosterone biosynthetic process] which results in increased positive regulation of testosterone secretion] which results in increased secretion of the compound, in Granulosa Cells, Cells, Cultured (PMID 31709857)
- the compound results in increased regulation of heart rate, in Heart (PMID 10190874)
- [Fluconazole affects regulation of steroid hormone biosynthetic process] which results in decreased abundance of the compound, in Adrenal Cortex, Cell Line, Tumor (PMID 31330226)
- [Ketoconazole affects regulation of steroid hormone biosynthetic process] which results in decreased abundance of the compound, in Adrenal Cortex, Cell Line, Tumor (PMID 31330226)
- [Miconazole affects regulation of steroid hormone biosynthetic process] which results in decreased abundance of the compound, in Adrenal Cortex, Cell Line, Tumor (PMID 31330226)
- [Colforsin results in increased regulation of testosterone biosynthetic process] which results in increased abundance of the compound, in Adrenal Cortex, Cell Line, Tumor (PMID 29100959)
- the compound results in decreased response to oxidative stress, in Neutrophils, Cells, Cultured (PMID 20589735)
- [Desogestrel co-treated with the compound] results in decreased spermatogenesis, in Testis (PMID 15535423)
- [etonogestrel co-treated with the compound] results in decreased spermatogenesis, in Testis (PMID 15535423)
- [FSHB protein co-treated with the compound] results in increased spermatogenesis, in Seminiferous Tubules, Epithelium, Cells, Cultured (PMID 18667755)
- FSHB protein promotes the reaction [the compound results in increased spermatogenesis], in Testis (PMID 2497224)
- [Levonorgestrel co-treated with the compound] results in decreased spermatogenesis, in Testis (PMID 15535423)
- [Medroxyprogesterone co-treated with the compound] results in decreased spermatogenesis, in Testis (PMID 15535423)
- [Norethindrone co-treated with the compound] results in decreased spermatogenesis, in Testis (PMID 15535423)
- [Progestins co-treated with the compound analog] results in decreased spermatogenesis (PMID 3297020)
- [Progestins co-treated with the compound] results in decreased spermatogenesis, in Testis (PMID 15572414)
- [the compound co-treated with Medroxyprogesterone Acetate] results in decreased spermatogenesis, in Semen (PMID 18438174)
- [the compound co-treated with Progestins] results in decreased spermatogenesis, in Testis (PMID 16318399)
- the compound deficiency results in decreased spermatogenesis, in Testis (PMID 776749)
- the compound results in decreased spermatogenesis, in Testis (PMID 15535423)
- the compound results in increased spermatogenesis, in Testis (PMID 6777203)
- [Atorvastatin results in decreased steroid biosynthetic process] which results in decreased abundance of the compound, in Adrenal Cortex, Cell Line, Tumor (PMID 29574565)
- [Cetirizine affects steroid biosynthetic process] which results in decreased chemical synthesis of the compound, in Adrenal Cortex, Cell Line, Tumor (PMID 29409762)
- [Promethazine affects steroid biosynthetic process] which results in decreased chemical synthesis of the compound, in Adrenal Cortex, Cell Line, Tumor (PMID 29409762)
- [[CYP17A1 gene SNP affects the susceptibility to perfluorooctane sulfonic acid] which affects steroid hormone biosynthetic process] which affects the abundance of the compound, in Fetal Blood (PMID 34536543)
- [Dienestrol affects steroid metabolic process] which results in increased abundance of the compound, in Adrenal Cortex, Cell Line, Tumor (PMID 38176580)
- GW 4869 inhibits the reaction [the compound results in increased stromal-epithelial cell signaling involved in prostate gland development], in Prostate, Stromal Cells, Myofibroblasts, Cell Line, Transformed (PMID 33359661)
- the compound results in increased stromal-epithelial cell signaling involved in prostate gland development, in Prostate, Stromal Cells, Myofibroblasts, Cell Line, Transformed (PMID 33359661)
- [2,2',4,4'-tetrabromodiphenyl ether results in increased testosterone biosynthetic process] which results in increased abundance of the compound, in Serum (PMID 19079713)
- [3,3'-dimethylbisphenol A affects testosterone biosynthetic process] which results in decreased abundance of the compound, in Adrenal Cortex, Cell Line, Tumor (PMID 33753083)
- Aminoglutethimide inhibits the reaction [[Colforsin results in increased testosterone biosynthetic process] which results in increased abundance of the compound], in Adrenal Cortex, Cell Line, Tumor (PMID 16935330)
- [Aminoglutethimide results in decreased testosterone biosynthetic process] which results in decreased abundance of the compound, in Adrenal Cortex, Cell Line, Tumor (PMID 16935330)
- [bisphenol A affects testosterone biosynthetic process] which results in decreased abundance of the compound, in Adrenal Cortex, Cell Line, Tumor (PMID 33753083)
- [bisphenol B affects testosterone biosynthetic process] which results in decreased abundance of the compound, in Adrenal Cortex, Cell Line, Tumor (PMID 33753083)
- [bisphenol F affects testosterone biosynthetic process] which results in decreased abundance of the compound, in Adrenal Cortex, Cell Line, Tumor (PMID 33753083)
- [bisphenol S affects testosterone biosynthetic process] which results in decreased abundance of the compound, in Adrenal Cortex, Cell Line, Tumor (PMID 33753083)
- [bisphenol Z affects testosterone biosynthetic process] which results in decreased abundance of the compound, in Adrenal Cortex, Cell Line, Tumor (PMID 33753083)
- [Colforsin affects testosterone biosynthetic process] which results in increased abundance of the compound, in Adrenal Cortex, Cell Line, Tumor (PMID 37551828)
- [Colforsin results in increased testosterone biosynthetic process] which results in increased abundance of the compound, in Adrenal Cortex, Cell Line, Tumor (PMID 16935330)
- [Colforsin results in increased testosterone biosynthetic process] which results in increased secretion of the compound, in Adrenal Cortex, Cell Line, Tumor (PMID 29501854)
- [Copper affects testosterone biosynthetic process] which results in decreased abundance of the compound, in Granulosa Cells, Cells, Cultured (PMID 34871762)
- Ketoconazole inhibits the reaction [[Colforsin results in increased testosterone biosynthetic process] which results in increased abundance of the compound], in Adrenal Cortex, Cell Line, Tumor (PMID 16935330)
- [Ketoconazole results in decreased testosterone biosynthetic process] which results in decreased abundance of the compound, in Adrenal Cortex, Cell Line, Tumor (PMID 16935330)
- Metyrapone inhibits the reaction [[Colforsin results in increased testosterone biosynthetic process] which results in increased abundance of the compound], in Adrenal Cortex, Cell Line, Tumor (PMID 16935330)
- [Nicotine results in increased testosterone biosynthetic process] which results in increased abundance of the compound, in Ovary, Granulosa Cells, Cell Line, Tumor (PMID 30959089)
- [prochloraz affects testosterone biosynthetic process] which results in decreased abundance of the compound, in Adrenal Cortex, Cell Line, Tumor (PMID 37551828)
- Vecuronium Bromide inhibits the reaction [[Nicotine results in increased testosterone biosynthetic process] which results in increased abundance of the compound], in Ovary, Granulosa Cells, Cell Line, Tumor (PMID 30959089)
- [2-ethyl-5-carboxypentyl phthalate results in decreased testosterone secretion] which results in decreased abundance of the compound, in Serum (PMID 24945889)
- [bisphenol A results in decreased testosterone secretion] which results in decreased abundance of the compound, in Serum (PMID 24945889)
- [Copper results in decreased testosterone secretion] which results in decreased secretion of and results in decreased abundance of the compound, in Ovary, Granulosa Cells, Cells, Cultured (PMID 30641075)
- [Copper results in increased testosterone secretion] which results in increased secretion of and results in increased abundance of the compound, in Follicular Fluid (PMID 30641075)
- [Lamotrigine results in decreased testosterone secretion] which results in decreased secretion of the compound, in Testis, Cells, Cultured (PMID 37505509)
- [mono-(2-ethylhexyl)phthalate results in decreased testosterone secretion] which results in decreased abundance of the compound, in Serum (PMID 24945889)
- [mono-isobutyl phthalate results in decreased testosterone secretion] which results in decreased abundance of the compound, in Serum (PMID 24945889)
- [[Phthalic Acids results in increased abundance of monoethyl phthalate] which results in decreased testosterone secretion] which results in decreased secretion of the compound, in Serum (PMID 31093596)
- [Valproic Acid results in decreased testosterone secretion] which results in decreased secretion of the compound, in Testis, Cells, Cultured (PMID 37505509)
- Smoke inhibits the reaction [the compound results in increased vasodilation], in Mammary Arteries (PMID 15613972)
- the compound promotes the reaction [Nitroglycerin results in increased vasodilation], in Brachial Artery (PMID 11231994)
- the compound results in increased vasodilation, in Brachial Artery (PMID 11231994)
- the compound results in increased vasodilation, in Mammary Arteries (PMID 15613972)
- the compound results in decreased xenobiotic catabolic process, in Liver, Microsomes (PMID 7908050)
- [the compound results in decreased xenobiotic catabolic process] which results in decreased hydroxylation of Paclitaxel, in Liver, Microsomes (PMID 7908050)
- [[the compound results in decreased xenobiotic catabolic process] which results in decreased hydroxylation of Paclitaxel] which results in decreased chemical synthesis of 6-hydroxytaxol, in Liver, Microsomes (PMID 7908050)
- [[Aroclors co-treated with Glutathione co-treated with Uridine Diphosphate Glucuronic Acid co-treated with Phosphoadenosine Phosphosulfate] results in increased xenobiotic metabolic process] promotes the reaction [Aroclors inhibits the reaction [the compound inhibits the reaction [Stanozolol binds to and results in increased activity of ESR1 protein]]], in Bone and Bones, Cell Line, Tumor (PMID 29162470)
- [Aroclors results in increased xenobiotic metabolic process] promotes the reaction [the compound binds to and results in increased activity of ESR1 protein], in Bone and Bones, Cell Line, Tumor (PMID 29162470)
- 3',5'-dichloro-2-hydroxy-2-methylbut-3-enanilide inhibits the reaction [the compound results in increased zinc ion import across plasma membrane], in Prostate, Cell Line, Tumor (PMID 31152826)
- prochloraz inhibits the reaction [the compound results in increased zinc ion import across plasma membrane], in Prostate, Cell Line, Tumor (PMID 31152826)
- the compound results in increased zinc ion import across plasma membrane, in Prostate, Cell Line, Tumor (PMID 31152826)
- vinclozolin inhibits the reaction [the compound results in increased zinc ion import across plasma membrane], in Prostate, Cell Line, Tumor (PMID 31152826)

Compound: Testosterone (MeSH D013739)
